Curated chemical-gene interactions, Comparative Toxicogenomics Database
Organism: Homo sapiens

The compound results in increased expression of protein:
- HSPA8, IDH3A, LDHB, PDHB, PDIA3 (PMID 19763263)

The compound results in decreased degradation of protein:
- BIRC2, XIAP (PMID 15967379)
- HAX1 (PMID 19763263)

Interactions in context:
- [tempol co-treated with the compound co-treated with acetovanillone] inhibits the reaction [S-Nitrosoglutathione results in increased activity of CASP3 protein] (PMID 20153346)
- [tempol co-treated with the compound co-treated with acetovanillone] inhibits the reaction [S-Nitrosoglutathione affects the localization of HTRA2 protein] (PMID 20153346)

Compound: UCF 101 (MeSH C501517)
